Pathway figure: Learned avoidance requires VTA KOR-mediated reductions in dopamine
Paper: Learned avoidance requires VTA KOR-mediated reductions in dopamine. Mykel A. Robble, et al. Neuropharmacology. ;167:107996-107996. PMC7080572, F5
Candidate Mus musculus genes, from OCR of the figure and alias matching: da, Ada, Msn, gs, Gs

Caption: Model of striatal signaling during reward and punishment. Rewarding stimuli and their predictors elevate dopamine signaling which excites a low-affinity dopamine receptor-expressing output circuit, increasing the sensitivity of these projection neurons to glutamatergic afferents that promote incentivized responding. Alternatively, aversive stimuli promote VTA KOR activation, decreasing naturally-occurring dopamine signaling, and disinhibiting a different, aversion-sensitive output circuit characterized by the expression of high affinity dopamine receptors. The activation of this pathway promotes conditioned avoidance.
